Activation of IKK pathway
Colorectal cancer and NF-κB signaling pathway. Parichehr Hassanzadeh. Gastroenterol Hepatol Bed Bench. 2011 Summer;4(3):127-132. PMC4017424, F4

Possible Homo sapiens genes, matched automatically to the figure's text: GRB2, PTEN, SRC, MTOR
